SEED subsystem: tRNA processing

Functional roles, each with the reactions it catalyses.

tRNA pseudouridine synthase A (EC 4.2.1.70)
  Uracil + ribose-5-phosphate <=> H2O + Pseudouridine 5'-phosphate (rxn00776)
tRNA(Ile)-lysidine synthetase
  (nothing) <=> Protein biosynthesis (rxn13782)
Ribonuclease P protein component (EC 3.1.26.5)
  (nothing) <=> RNA transcription (rxn13784)

Class: RNA Metabolism > RNA processing and modification